A drug

Properties
* Formula: C43H58N2O13
* Exact mass: 810.3939
* Mol weight: 810.92

Efficacy
* Antibacterial

Class
* Antibacterial
* DG01966  Antitubercular
* DG01598  Rifamycin antibiotic

This drug is Rifamide (USAN).
KEGG drug D02553

Classification
* Drug groups > Antibacterial > DG01966  Antitubercular > DG01598  Rifamycin antibiotic
* Antimicrobials > Antibacterials > Nucleic acid synthesis inhibitor > Rifamycin

Comment
* Rifamycin derivative

Cross-references
* CAS: 2750-76-7
* PubChem: 17396724
* LigandBox: D02553
* J-GLOBAL: J9.546J
